MNXR167707: reaction in the MetaNetX namespace

Reaction: reduced [NADPH--hemoprotein reductase] + (5Z,8Z,11Z,14Z,17Z)-eicosapentaenoate + O2 = oxidized [NADPH--hemoprotein reductase] + 20-hydroxy-(5Z,8Z,11Z,14Z,17Z)-eicosapentaenoate + H2O
Not balanced or not checked.
Compounds:
- reduced [NADPH--hemoprotein reductase] (MNXM1090405; rheaG:11964)
- (5Z,8Z,11Z,14Z,17Z)-eicosapentaenoate (MNXM727959; chebi:58562), C20H29O2, charge -1, SMILES CC/C=C\C/C=C\C/C=C\C/C=C\C/C=C\CCCC(=O)[O-]
- O2 (MNXM735438; chebi:15379), O2, charge 0, SMILES O=O
- oxidized [NADPH--hemoprotein reductase] (MNXM1090406; rheaG:11965)
- 20-hydroxy-(5Z,8Z,11Z,14Z,17Z)-eicosapentaenoate (MNXM146903; chebi:76639), C20H29O3, charge -1, SMILES O=C([O-])CCC/C=C\C/C=C\C/C=C\C/C=C\C/C=C\CCO
- H2O (WATER; mnx:WATER), H2O, charge 0, SMILES [H]O[H]

The same reaction in each source database:
- Rhea 39791: (5Z,8Z,11Z,14Z,17Z)-eicosapentaenoate + reduced [NADPH--hemoprotein reductase] + O2 = 20-hydroxy-(5Z,8Z,11Z,14Z,17Z)-eicosapentaenoate + oxidized [NADPH--hemoprotein reductase] + H2O + H(+)
